Reaction: (E)-4-coumaroyl alcohol + H(+) + NADPH = NADP(+) + (E)-anol + H2O
Mass and charge balanced.

The same reaction in each source database:
- ModelSEED: NADPH + H+ + p-Coumaryl alcohol = H2O + NADP + anol

Names: RXN-9332.c

Source identifiers: ModelSEED rxn28485
MetaNetX MNXR178346
